Aldo-keto reductase family 1 member A1 (gene AKR1A1, UniProt P50578, HMDBP12301); also called Alcohol dehydrogenase [NADP(+)], Aldehyde reductase, Glucuronate reductase, Glucuronolactone reductase

Organism: Sus scrofa
EC: 1.1.1.2, 1.1.1.372, 1.1.1.54, 1.1.1.19, 1.1.1.20, 1.6.-.-
Specific function: Catalyzes the NADPH-dependent reduction of a wide variety of carbonyl-containing compounds to their corresponding alcohols. Displays enzymatic activity towards endogenous metabolites such as aromatic and aliphatic aldehydes, ketones, monosaccharides and bile acids, with a preference for negatively charged substrates, such as glucuronate and succinic semialdehyde (By similarity). Plays an important role in ascorbic acid biosynthesis by catalyzing the reduction of D-glucuronic acid and D-glucurono-gamma-lactone (By similarity). Functions as a detoxifiying enzyme by reducing a range of toxic aldehydes. Reduces methylglyoxal and 3-deoxyglucosone, which are present at elevated levels under hyperglycemic conditions and are cytotoxic. Involved also in the detoxification of lipid-derived aldehydes like acrolein (By similarity). Plays a role in the activation of procarcinogens, such as polycyclic aromatic hydrocarbon trans-dihydrodiols, and in the metabolism of various xenobiotics and drugs (By similarity). Displays no reductase activity towards retinoids (PubMed:12732097).
Domains: Aldo_ket_red (PF00248)

Associated metabolites:
3-Deoxyglucosone

Pathways:
Ascorbate and aldarate metabolism (map00053); Biosynthesis of cofactors (map01240); Chemical carcinogenesis - reactive oxygen species (map05208); Glycerolipid metabolism (map00561); Glycolysis / Gluconeogenesis (map00010); Pentose and glucuronate interconversions (map00040); Pyruvate metabolism (map00620)

Gene Ontology:
Biological process: L-ascorbic acid biosynthetic process; D-glucuronate catabolic process; aldehyde catabolic process; cellular detoxification of aldehyde
Cellular component: cytosol; apical plasma membrane
Molecular function: mevaldate reductase (NADPH) activity; methylglyoxal reductase (NADPH-dependent, acetol producing); glycerol dehydrogenase [NADP+] activity; glucuronolactone reductase activity; D-threo-aldose 1-dehydrogenase activity; allyl-alcohol dehydrogenase activity; alditol:NADP+ 1-oxidoreductase activity; L-glucuronate reductase activity

References:
PMID 7484379, PMID 7552731, PMID 9329083, PMID 12732097